RRAS2: innate immunity interactions
Curated in InnateDB. Organism: Homo sapiens.

RAF1 physically interacts with RRAS2 (physical interaction). two hybrid, PMID 10783161; pull down, PMID 10557073; two hybrid, PMID 12620389
RRAS2 interacts with EGR1 (transcriptional regulation; RRAS2 dna). chromatin immunoprecipitation assay, prostate cancer cell line, PMID 19032775
RRAS2 interacts with POLR2F (transcriptional regulation; RRAS2 dna). chromatin immunoprecipitation assay, lymphocyte, Burkitt lymphoma cell line, PMID 23994473
RRAS2 physically interacts with RGL2 (physical interaction). two hybrid, PMID 8939933